Causal activity model. Organism: Mus musculus.

1. activity of Gimap6 [PMID 35551368]
   is causally upstream of or within autophagy [PMID 35551368]
2. activity of Gimap6 [PMID 35551368]
   is causally upstream of or within immune response [PMID 35551368]
3. activity of Gimap6 [PMID 35551368]
   is causally upstream of or within cell redox homeostasis [PMID 35551368]
4. activity of Gimap6 [PMID 35551368]
   is causally upstream of or within lipid metabolic process [PMID 35551368]
5. activity of Gimap6 [PMID 35551368]
   is causally upstream of or within response to type II interferon [PMID 35551368]
6. activity of Gimap6 [PMID 35551368]
   is causally upstream of or within defense response to bacterium [PMID 35551368]
7. activity of Gimap6 [PMID 35551368]
   is causally upstream of or within kidney development [PMID 35551368]

Gene products: Gimap6

Model: Gimap6 mouse PMID:35551368